Ager: innate immunity interactions
Curated in InnateDB. Organism: Mus musculus.

Complex of 3 interactors (physical association). coimmunoprecipitation, epithelial cell, colonic cancer cell line, PMID 21228116
Complex of 5 interactors (physical association). anti bait coimmunoprecipitation, fibroblast, embryonic fibroblast cell line, PMID 21829704